Organism: Mus musculus

Ligands in cell-cell communication lists:
1. Il25 (Interleukin-25): listed by Yuzwa 2016

Receptor: Ncor1
Protein name: Nuclear receptor corepressor 1